Pathway: S-adenosyl-L-methionine biosynthesis
Organism: Legionella pneumophila (strain Paris)

Class: Amino-acid biosynthesis

Sub-pathway: S-adenosyl-L-methionine from L-methionine
Step 1 of 1: S-adenosylmethionine synthase, gene metK (lpp2004), UniProt Q5X3N0, EC 2.5.1.6
  L-methionine + ATP + H2O = S-adenosyl-L-methionine + phosphate + diphosphate [RHEA:21080]
  Cofactors: Mg(2+), K(+)
  Location: Cytoplasm
  Function: Catalyzes the formation of S-adenosylmethionine (AdoMet) from methionine and ATP. The overall synthetic reaction is composed of two sequential steps, AdoMet formation and the subsequent tripolyphosphate hydrolysis which occurs prior to release of AdoMet from the enzyme.
  Evidence for the pathway: by sequence model
